# C6a-C8y:O6a+*-*+C8y:C8y+O6a-C8y+O1a; C8y-C8y:O7x+*-*+C8y:C8x+O6a-C8x+O2a; O6a-O2a:*-C1a:C8y-C8y; O7x-O1a:C8y-*:C8y-C8y
KEGG reaction class RC02694 (atom-type changes at the reaction centre, the different atoms and the matched atoms)

## Substrate-product pairs
2-Pyrone-4,6-dicarboxylate / 3-O-Methylgallate

## Reactions
3-O-Methylgallate + Oxygen <=> 2-Pyrone-4,6-dicarboxylate + Methanol (R04280)

## Pathways
Aminobenzoate degradation (rn00627)
Microbial metabolism in diverse environments (rn01120)

## Orthologs
protocatechuate 4,5-dioxygenase, alpha chain [EC:1.13.11.8] (K04100)
protocatechuate 4,5-dioxygenase, beta chain [EC:1.13.11.8] (K04101)
3-O-methylgallate 3,4-dioxygenase [EC:1.13.11.-] (K15065)
